4-O-digalloyl-1,2,3,6-tetra-O-beta-D-galloylglucose (cpd25507) in ModelSEED biochemistry

formula C48H35O30, charge -1, mass 1092.0; SMILES O=C(OC[C@H]1O[C@@H](OC(=O)c2cc(O)c(O)c(O)c2)[C@H](OC(=O)c2cc(O)c(O)c(O)c2)[C@@H](OC(=O)c2cc(O)c(O)c(O)c2)[C@@H]1OC(=O)c1cc(O)c(O)c(OC(=O)c2cc(O)c([O-])c(O)c2)c1)c1cc(O)c(O)c(O)c1; InChIKey UZGMNWZQVBQIPC-YHNAUUMRSA-M

MetaCyc CPD-8952

Formed in:
- beta-Glucogallin + Pentagalloyl-beta-D-glucose <=> beta-D-Glucose + 4-O-digalloyl-1,2,3,6-tetra-O-beta-D-galloylglucose (rxn25106, EC 2.3.1.-)
- beta-Glucogallin + Pentagalloyl-beta-D-glucose <=> D-Glucose + 4-O-digalloyl-1,2,3,6-tetra-O-beta-D-galloylglucose (rxn47073)
Consumed in:
- beta-Glucogallin + 4-O-digalloyl-1,2,3,6-tetra-O-beta-D-galloylglucose <=> beta-D-Glucose + 2,4-O-digalloyl-1,3,6-tri-O-beta-D-galloylglucose (rxn25112, EC 2.3.1.-)
- beta-Glucogallin + 4-O-digalloyl-1,2,3,6-tetra-O-beta-D-galloylglucose <=> D-Glucose + 2,4-O-digalloyl-1,3,6-tri-O-beta-D-galloylglucose (rxn42357)